Pathway: pyridoxine 5'-phosphate biosynthesis
Organism: Chelativorans sp. (strain BNC1)

Class: Cofactor biosynthesis

Sub-pathway: pyridoxine 5'-phosphate from D-erythrose 4-phosphate
Step 5 of 5: Pyridoxine 5'-phosphate synthase, gene pdxJ (Meso_1493), UniProt Q11I86, EC 2.6.99.2
  3-amino-2-oxopropyl phosphate + 1-deoxy-D-xylulose 5-phosphate = pyridoxine 5'-phosphate + phosphate + 2 H2O + H(+) [RHEA:15265]
  Location: Cytoplasm
  Function: Catalyzes the complicated ring closure reaction between the two acyclic compounds 1-deoxy-D-xylulose-5-phosphate (DXP) and 3-amino-2-oxopropyl phosphate (1-amino-acetone-3-phosphate or AAP) to form pyridoxine 5'-phosphate (PNP) and inorganic phosphate.
  Evidence for the pathway: by sequence model
